NAP1-IKBKE-TBK1 (EZI2(NAP1)-IKBKE-TBK1)
Signalling relations curated in SPIKE. Organism: Homo sapiens.
Involved in IRF3 phosphorylation

Trends in Biochemical Sciences Vol.33 2008 pp 171

- Complex with members: AZI2, IKBKE, TBK1